L-tryptophan biosynthesis in Lactiplantibacillus plantarum (strain ATCC BAA-793 / NCIMB 8826 / WCFS1) (Lactobacillus plantarum)

Class: Amino-acid biosynthesis

Sub-pathway: L-tryptophan from chorismate
Step 2 of 5: Anthranilate phosphoribosyltransferase, gene trpD (lp_1654), UniProt Q88WI3, EC 2.4.2.18
  N-(5-phospho-beta-D-ribosyl)anthranilate + diphosphate = 5-phospho-alpha-D-ribose 1-diphosphate + anthranilate [RHEA:11768]
  Cofactors: Mg(2+)
  Function: Catalyzes the transfer of the phosphoribosyl group of 5-phosphorylribose-1-pyrophosphate (PRPP) to anthranilate to yield N-(5'-phosphoribosyl)-anthranilate (PRA).
  Evidence for the pathway: by sequence model
Step 3 of 5: N-(5'-phosphoribosyl)anthranilate isomerase, gene trpF (lp_1656), UniProt Q88WI1, EC 5.3.1.24
  N-(5-phospho-beta-D-ribosyl)anthranilate = 1-(2-carboxyphenylamino)-1-deoxy-D-ribulose 5-phosphate [RHEA:21540]
  Evidence for the pathway: by sequence model
Step 4 of 5: Indole-3-glycerol phosphate synthase, gene trpC (lp_1655), UniProt Q88WI2, EC 4.1.1.48
  1-(2-carboxyphenylamino)-1-deoxy-D-ribulose 5-phosphate + H(+) = (1S,2R)-1-C-(indol-3-yl)glycerol 3-phosphate + CO2 + H2O [RHEA:23476]
  Evidence for the pathway: by sequence model
Step 5 of 5: Tryptophan synthase alpha chain, gene trpA (lp_1658), UniProt Q88WH9, EC 4.2.1.20
  (1S,2R)-1-C-(indol-3-yl)glycerol 3-phosphate + L-serine = D-glyceraldehyde 3-phosphate + L-tryptophan + H2O [RHEA:10532]
  Evidence for the pathway: by sequence model
Step 5 of 5: Tryptophan synthase beta chain, gene trpB (lp_1657), UniProt Q88WI0, EC 4.2.1.20
  (1S,2R)-1-C-(indol-3-yl)glycerol 3-phosphate + L-serine = D-glyceraldehyde 3-phosphate + L-tryptophan + H2O [RHEA:10532]
  Cofactors: pyridoxal 5'-phosphate
  Evidence for the pathway: by sequence model
